NKIRAS1: pathway-derived functional interactions
Reactome functional interaction network. Organism: Homo sapiens.

NKIRAS1 inhibits (-) [inhibition] CHUK, IKBKB, IKBKG, NFKB1, NFKB2, NFKBIA, NFKBIB, RELA.